Iron-sulfur cluster biosynthesis in Shewanella amazonensis (strain ATCC BAA-1098 / SB2B)

Class: Cofactor biosynthesis

Member: Cysteine desulfurase IscS, gene iscS (Sama_1293), UniProt A1S544, EC 2.8.1.7
  (sulfur carrier)-H + L-cysteine = (sulfur carrier)-SH + L-alanine [RHEA:43892]
  Cofactors: pyridoxal 5'-phosphate
  Location: Cytoplasm
  Function: Master enzyme that delivers sulfur to a number of partners involved in Fe-S cluster assembly, tRNA modification or cofactor biosynthesis. Catalyzes the removal of elemental sulfur atoms from cysteine to produce alanine. Functions as a sulfur delivery protein for Fe-S cluster synthesis onto IscU, an Fe-S scaffold assembly protein, as well as other S acceptor proteins.
  Evidence for the pathway: by sequence model
